MNXR170108: (2E,6E)-farnesyl-diphosphate diphosphate-lyase [cyclizing, (+)-corvol-ether-B-forming]

Reaction: diphosphate + (+)-corvol ether B = (2E,6E)-farnesyl diphosphate + H2O
Mass and charge balanced.
Compounds:
- diphosphate (MNXM11; chebi:33019), HO7P2, charge -3, SMILES [H]OP(=O)([O-])OP(=O)([O-])[O-]
- (+)-corvol ether B (MNXM745308; chebi:137536), C15H26O, charge 0, SMILES CC(C)[C@@H]1O[C@]2(C)CC[C@@H]3[C@@H](C)CC[C@@]31C2
- (2E,6E)-farnesyl diphosphate (MNXM1363833; chebi:175763), C15H25O7P2, charge -3, SMILES CC(C)=CCC/C(C)=C/CC/C(C)=C/COP(=O)([O-])OP(=O)([O-])[O-]
- H2O (WATER; mnx:WATER), H2O, charge 0, SMILES [H]O[H]
EC numbers: 4.2.3.163 ((+)-corvol ether B synthase)

The same reaction in each source database:
- KEGG R11828 ((2E,6E)-farnesyl-diphosphate diphosphate-lyase [cyclizing, (+)-corvol-ether-B-forming]): trans,trans-Farnesyl diphosphate + H2O <=> (+)-Corvol ether B + Diphosphate
- MetaCyc RXN-18790: (2E,6E)-farnesyl diphosphate + H2O => (+)-corvol ether B + diphosphate
- Rhea 53644: (2E,6E)-farnesyl diphosphate + H2O = (+)-corvol ether B + diphosphate
- ModelSEED rxn44170: H2O + Farnesyldiphosphate = PPi + H+ + (+)-corvol ether B
